SB 714786
Type: synthetic organic

Targets:
1. 5-HT1A receptor [HTR1A] (antagonist; pKi 6.5; human; PMID 15887956)
2. 5-HT1B receptor [HTR1B] (antagonist; pKi 6.7; human; PMID 15887956)
3. 5-HT1D receptor [HTR1D] (antagonist, selective; pKi 9.1; human; PMID 15887956)